Glycogen biosynthesis in Clostridioides difficile (strain 630) (Peptoclostridium difficile)

Class: Glycan biosynthesis

Member: Glycogen synthase, gene glgA (CD630_08840), UniProt Q18A79, EC 2.4.1.21
  [(1->4)-alpha-D-glucosyl](n) + ADP-alpha-D-glucose = [(1->4)-alpha-D-glucosyl](n+1) + ADP + H(+) [RHEA:18189]
  Function: Synthesizes alpha-1,4-glucan chains using ADP-glucose.
  Evidence for the pathway: by sequence model
Member: Glucose-1-phosphate adenylyltransferase, gene glgC (CD630_08820), UniProt Q18A75, EC 2.7.7.27
  alpha-D-glucose 1-phosphate + ATP + H(+) = ADP-alpha-D-glucose + diphosphate [RHEA:12120]
  Function: Involved in the biosynthesis of ADP-glucose, a building block required for the elongation reactions to produce glycogen. Catalyzes the reaction between ATP and alpha-D-glucose 1-phosphate (G1P) to produce pyrophosphate and ADP-Glc.
  Evidence for the pathway: by sequence model
